# GUCA2B
Organism: Homo sapiens
Protein name: Guanylate cyclase activator 2B

Receptors in cell-cell communication lists:
- GUCY2C (Guanylyl cyclase C): listed by Baccin 2019 (via LIANA), CellChatDB (via LIANA), CellChatDB v2, CellPhoneDB (via LIANA), CellTalkDB, Cellinker (via LIANA), Guide to Pharmacology (via LIANA), LIANA consensus, LRdb, NicheNet v1, NicheNet v2, OmniPath ligrecextra, Ramilowski 2015, connectomeDB2020, iTALK; GUCA signalling; secreted signaling; secreted ligand; literature supported; stimulation; PMID 22384056, 10845107
- GUCY2D (Retinal guanylyl cyclase 1): listed by Baccin 2019 (via LIANA), CellTalkDB, Cellinker (via LIANA), ConnectomeDB2025, LIANA consensus, LRdb, NicheNet v2, OmniPath ligrecextra, Ramilowski 2015, connectomeDB2020, iTALK; secreted ligand; inferred from the human pair; literature supported; PMID 9698373